Reaction: alpha-D-xylose [side 1] + H(+) [side 1] + ADP [side 1] + phosphate [side 1] = alpha-D-xylose [side 2] + ATP [side 1] + H2O [side 1]
Mass and charge balanced. Transport between compartments.
Compounds:
- alpha-D-xylose (MNXM146363; chebi:28518), C5H10O5, charge 0, SMILES O[C@@H]1[C@@H](O)[C@@H](O)OC[C@H]1O
- H(+) (MNXM1; mnx:PROTON), H, charge 1, SMILES [H+]
- ADP (MNXM40333; chebi:456216), C10H12N5O10P2, charge -3, SMILES NC1=NC=NC2=C1N=CN2[C@@H]1O[C@H](COP(=O)([O-])OP(=O)([O-])[O-])[C@@H](O)[C@H]1O
- phosphate (MNXM9; chebi:43474), HO4P, charge -2, SMILES [H]OP(=O)([O-])[O-]
- ATP (MNXM3; chebi:30616), C10H12N5O13P3, charge -4, SMILES NC1=NC=NC2=C1N=CN2[C@@H]1O[C@H](COP(=O)([O-])OP(=O)([O-])OP(=O)([O-])[O-])[C@@H](O)[C@H]1O
- H2O (WATER; mnx:WATER), H2O, charge 0, SMILES [H]O[H]

The same reaction in each source database:
- ModelSEED: H2O [inside] + ATP [inside] + alpha-D-Xylose [outside] = ADP [inside] + Phosphate [inside] + H+ [inside] + alpha-D-Xylose [inside]

Names: monosaccharide-transporting ATPase; 3.6.3.17-RXN.ce.metaexp.XYLOSE_XYLOSE; ABC-33-RXN.cp; ATP phosphohydrolase (monosaccharide-importing)
EC numbers: 3.6.3.17 (Transferred entry: 7.5.2.8)
Source identifiers: ModelSEED rxn18479, ModelSEED rxn27635
MetaNetX MNXR174799
